# HTH-type transcriptional regulator ArgP (argP, b2916, UniProt P0A8S1)

Organism: Escherichia coli K-12 MG1655
General function: transcription, DNA-templated
Specific function: Controls the transcription of genes involved in arginine and lysine metabolism. Activates transcription of several genes, including argO, lysP, lysC, asd, dapB, dapD, lysA, gdhA and argK. Acts by binding directly to their promoter or control region (PubMed:10600368, PubMed:15150242, PubMed:17504942, PubMed:21441513, PubMed:21890697). ArgP dimer by itself is able to bind the argO promoter-operator region to form a binary complex, but the formation of a ternary complex with RNA polymerase is greatly stimulated only in presence of a coeffector. Both arginine and lysine are coeffectors at the argO promoter, but only arginine is competent to activate transcription. Lysine has repressive effects (PubMed:15150242, PubMed:17504942). ArgP also mediates lysine repression of dapB, and gdhA in vivo, but via an alternative mechanism: ArgP binding is directly reduced upon the addition of lysine (PubMed:21890697). Binds in vitro to the promoter region of dnaA and to the upstream region of the nrd promoter, but these genes are probably not regulated by ArgP in vivo (PubMed:9254708, PubMed:9819053, PubMed:21890697). In vitro, binds also to the three 13-mers located in the origin region (oriC) and blocks the initiation of replication (PubMed:1733927).

## Gene Ontology
Function: bent DNA binding; negative regulation of DNA-dependent DNA replication initiation; negative regulation of transcription, DNA-templated; positive regulation of transcription, DNA-templated; sequence-specific DNA binding; sequence-specific DNA binding transcription factor activity; transcription, DNA-templated